Pathway figure: Fueling Immunity: Insights into Metabolism and Lymphocyte Function
Paper: Fueling Immunity: Insights into Metabolism and Lymphocyte Function. Erika L. Pearce, et al. Science. ;342(6155):1242454-1242454. PMC4486656, F2
Text mining of the figure suggests these Homo sapiens genes: PHGDH, LDHA, FH, GLS

Caption: Glycolysis and the TCA cycle are two separate yet connected biochemical pathways that function to generate ATP as well as metabolic precursors for biosynthesis. Glucose is broken down to pyruvate by glycolysis (orange); pyruvate can be further oxidized by the TCA cycle in the mitochondrion. Glycolytic intermediates can be used to generate other metabolites required for growth and proliferation. Glucose 6-phosphate and 3PG produced from glycolysis are metabolized in the PPP (green) and the SBP (blue), respectively, providing important precursors for nucleotide biosynthesis. Similarly, acetyl-CoA, generated from glucose-derived citrate in the TCA cycle, can be used for lipid biosynthesis. OAA, produced as part of the TCA cycle, can be used to generate aspartate, another precursor for nucleotide synthesis. An alternate source of carbon for the TCA cycle occurs via glutaminolysis (purple); in this pathway, glutamine is converted to glutamate and then to α-KG, which joins the TCA cycle. Glutamine is also a precursor for amino acid and nucleotide biosynthesis. Key enzymes in these pathways are PHGDH; PKM2; LDHA, lactate dehydrogenase; PDH; GLS, glutaminase; SDH, succinate dehydrogenase; and FH.
